Organism: Homo sapiens

Regulation collected from pathway and interaction resources:
- TP53 (Cellular tumor antigen p53) induces transcription of [this gene product] [TransmiR; PMID 24256616]

Target: hsa-miR-151;hsa-miR-151-3p
Identifier: MIMAT0000757